References for The Proline-rich Anti-Microbial Peptide (PrAMP) Family (TC 8.A.219)

Cui, Q., H.D. Yu, Q.J. Xu, Y. Liu, Y.T. Wang, P.H. Li, L.C. Kong, H.P. Zhang, X.Y. Jiang, A.M. Giuliodori, A. Fabbretti, C.G. He, and H.X. Ma. (2023). Antibiotic synergist OM19r reverses aminoglycoside resistance in multidrug-resistant. Front Microbiol 14: 1144946.
Peng, S., M. Yang, R.N. Sun, Y. Liu, W. Wang, Q. Xi, H. Gong, and C. Chen. (2018). Mechanism of actions of Oncocin, a proline-rich antimicrobial peptide, in early elongation revealed by single-molecule FRET. Protein Cell 9: 890-895.
Schmidt, R., E. Ostorházi, E. Wende, D. Knappe, and R. Hoffmann. (2016). Pharmacokinetics and in vivo efficacy of optimized oncocin derivatives. J Antimicrob Chemother 71: 1003-1011.
Tereshchenkov, A.G., Z.Z. Khairullina, I.A. Volynkina, D.A. Lukianov, P.A. Nazarov, J.A. Pavlova, V.N. Tashlitsky, E.A. Razumova, D.A. Ipatova, Y.V. Timchenko, D.A. Senko, O.V. Efremenkova, A. Paleskava, A.L. Konevega, I.A. Osterman, I.A. Rodin, P.V. Sergiev, O.A. Dontsova, A.A. Bogdanov, and N.V. Sumbatyan. (2024). Triphenylphosphonium Analogs of Short Peptide Related to Bactenecin 7 and Oncocin 112 as Antimicrobial Agents. Pharmaceutics 16:.